Ortholog: amino acid efflux transporter
KEGG ortholog K16263
Symbol: yjeH

Functional classification
- KEGG Orthology (KO) > Brite Hierarchies > Protein families: signaling and cellular processes > Transporters
- Transporters > Other transporters > Electrochemical potential-driven transporters

Genes in model organisms
- Escherichia coli K-12 MG1655: yjeH
- Bacillus subtilis subsp. subtilis 168: yecA

Cross-references
- COG: COG0531
- GO: 0015171
- TC: 2.A.3.13

References
- Hu WS et al. A proteomic approach to study Salmonella enterica serovar Typhimurium putative transporter YjeH associated with ceftriaxone resistance. Biochem Biophys Res Commun 361:694-9 (2007) doi:10.1016/j.bbrc.2007.07.090
